EC 2.6.1.4, glycine transaminase (SABIO-RK enzyme)
Other names: glycine:2-oxoglutarate aminotransferase; glutamic-glyoxylic transaminase; glycine aminotransferase; glyoxylate-glutamic transaminase; L-glutamate:glyoxylate aminotransferase; glyoxylate-glutamate aminotransferase
Class: Transferases > Transferring nitrogenous groups > Transaminases (aminotransferases)

Reactions measured:
- Glycine + 2-Oxoglutarate <-> L-Glutamate + Glyoxylate